Candidate Homo sapiens genes, from OCR of the figure and alias matching: TNFSF14, NR4A3, NBL1, PFDN4, THRA, THRB, TYR, SLTM, PHEX, AKR1B10, TYRP1

Caption: Global view of differently expressed genes (DEGs) involved in diverse metabolic pathways. DEGs genes were selected for the metabolic pathway analysis using the MapMan software (3.5.1 R2). The colored boxes indicate the Log2 of expression ratio of DEGs genes. The dys-regulated unigenes were assigned to 1,595 and 2,328 homologs in Arabidopsis, respectively. These genes were mapped to 905 pathways by MapMan, of which, 55 pathways were filtered enriched by the dys-regulated genes with the cutoff p-value <0.05.
Paper: Transcriptomic analysis identifies novel genes and pathways for salt stress responses in Suaeda salsa leaves. Xuejie Zhang, et al. Sci Rep. 2020;10:4236. PMC7060309, F3
Pathway figure: Global view of differently expressed genes (DEGs) involved in diverse metabolic pathways
